Reaction: H2O + NADP+ + 3-Methylbenzaldehyde <-> H+ + NADPH + m-Methylbenzoate (SABIO-RK)